# Guanine nucleotide-binding protein G(T) subunit gamma-T1 (gene GNGT1, UniProt P63211, HMDBP08407, locus 7q21.3); also called Transducin gamma chain

Organism: Homo sapiens
Location: Cell membrane; Lipid-anchor; Cytoplasmic side (Potential)
General function: Involved in signal transducer activity
Specific function: Guanine nucleotide-binding proteins (G proteins) are involved as a modulator or transducer in various transmembrane signaling systems. The beta and gamma chains are required for the GTPase activity, for replacement of GDP by GTP, and for G protein- effector interaction
Domains: G-gamma (PF00631)

## Associated metabolites
Guanosine triphosphate; Guanosine diphosphate; Guanosine monophosphate

## Gene Ontology
Component: cell part; membrane part; extrinsic to membrane; extrinsic to plasma membrane; heterotrimeric g-protein complex
Function: molecular transducer activity; signal transducer activity
Process: signaling; signaling pathway; cell surface receptor linked signaling pathway; g-protein coupled receptor protein signaling pathway

## References
PMID 15489334, PMID 12690205, PMID 12853948, PMID 8500562, PMID 8661128